CPD-17354 (cpd36680) in ModelSEED biochemistry

formula C22H33OR, charge 0; SMILES *C(=O)CCCCC/C=C\C/C=C\C/C=C\C/C=C\C/C=C\CC

Synonyms: DPA derivative; a (7Z,10Z,13Z,16Z,19Z)-docosapentaenoyl derivative; a (7Z,10Z,13Z,16Z,19Z)-docosapentaenoyl-containing glycerolipid; a [glycerolipid](7Z,10Z,13Z,16Z,19Z)-docosa-7,10,13,16,19-pentaenoic acid; a [glycerolipid](7Z,10Z,13Z,16Z,19Z)-docosa-7,10,13,16,19-pentenoate; a [glycerolipid](7Z,10Z,13Z,16Z,19Z)-docosapentaenoate; a [glycerolipid]-docosapentaenoate; a [glycerolipid]all-cis-7,10,13,16,19-docosapentaenoate

MetaCyc CPD-17354; ChEBI 149499, 88266

Formed in:
- H+ + RH + (7Z,10Z,13Z,16Z,19Z)-Docosapentaenoyl-CoA <=> CoA + CPD-17354 (rxn46458)
Consumed in:
- O2 + 2 H+ + 2 FERROCYTOCHROME-B5 + CPD-17354 <=> 2 H2O + 2 FERRICYTOCHROME-B5 + CPD-17355 (rxn42914)
- O2 + 2 H+ + CPD-17354 + 2 Fe(II)-[cytochrome b5] <=> 2 H2O + CPD-17355 + 2 Fe(III)-[cytochrome b5] (rxn52241)